pendimethalin
Homo sapiens, Comparative Toxicogenomics Database, MeSH C030856

Pendimethalin results in increased activity of protein:
- ESR1, ESR2 (PMID 15064155)
- NR1I3 (PMID 28927721)

Pendimethalin binds to protein:
- ALB (PMID 27636401)
- THRB (PMID 28973306)

Interactions in context:
- Dihydrotestosterone inhibits the reaction [pendimethalin results in increased activity of AR protein] (PMID 15064155)
- pendimethalin inhibits the reaction [[6-fluorotestosterone co-treated with Norgestrel] binds to and results in increased activity of AR protein] (PMID 33049310)
- CYP2B6 protein results in increased metabolism of and results in decreased susceptibility to pendimethalin (PMID 15853388)
- pendimethalin binds to and results in increased activity of ESR1 protein (PMID 33049310)
- pendimethalin binds to and results in increased activity of NR1I2 protein (PMID 21115097, 33049310)
- pendimethalin binds to and results in increased activity of PPARG protein (PMID 33049310)

Effects on cell and tissue processes:
- pendimethalin results in increased positive regulation of cell death, in Trophoblasts, Cells, Cultured (PMID 40434365)
- pendimethalin affects regulation of cellular metabolic process, in Hep G2 Cells (PMID 28965233)
